Pathway figure: Canonical WNT pathway in on and off states
Paper: WNT Signaling in Disease. Li Fang Ng, et al. Cells. 2019 Aug;8(8):826. PMC6721652, F1
Possible Homo sapiens genes, matched automatically to the figure's text: CTNNB1, APC, LRP6

Caption: The canonical WNT pathway in on and off states. APC, adenomatous polyposis coli; CK1, casein kinase 1; GSK3, glycogen synthase kinase 3; TCF/LEF, T-cell factor/lymphoid enhancing factor; LRP6, lipoprotein receptor related protein 6; FZD/Fz, Frizzled; Dsh, Disheveled.
